Nrg2
Organism: Mus musculus
Protein name: Pro-neuregulin-2, membrane-bound isoform

Receptors in cell-cell communication lists:
- Erbb3 (Receptor tyrosine-protein kinase erbB-3): listed by Baccin 2020, Cain 2020, CellChatDB v2, CellTalkDB, ConnectomeDB2025, Ding 2016, NicheNet v1, Skelly 2018, Yuzwa 2016; NRG signalling; secreted signaling; KEGG: mmu04012; inferred from the human pair; both ligand; curators' verdict: not expressed; PMID 9168115, 9168114
- Erbb4 (Receptor tyrosine-protein kinase erbB-4): listed by Baccin 2020, Cain 2020, CellChatDB v2, CellTalkDB, ConnectomeDB2025, NicheNet v1, Skelly 2018, Yuzwa 2016; NRG signalling; secreted signaling; KEGG: mmu04012; inferred from the human pair; secreted ligand; curators' verdict: not expressed; PMID 9168115, 17432114, 9168114
- Erbb2 (Receptor tyrosine-protein kinase erbB-2): listed by Cain 2020, NicheNet v1, Skelly 2018; predicted
- Erbb2+Erbb3: listed by CellChatDB v2, LIANA mouse consensus; NRG signalling; secreted signaling; KEGG: mmu04012
- Erbb2+Erbb4: listed by CellChatDB v2, LIANA mouse consensus; NRG signalling; secreted signaling; KEGG: mmu04012
- Egfr (Epidermal growth factor receptor): listed by NicheNet v1; predicted
- Lrrtm2 (Leucine-rich repeat transmembrane neuronal protein 2): listed by LIANA mouse consensus
- Mog (Myelin-oligodendrocyte glycoprotein): listed by LIANA mouse consensus
- Nrp2 (Neuropilin-2): listed by LIANA mouse consensus